Pathway figure: Deficient LEF1 expression is associated with lithium resistance and hyperexcitability in neurons derived from bipolar disorder patients
Paper: Deficient LEF1 expression is associated with lithium resistance and hyperexcitability in neurons derived from bipolar disorder patients. Renata Santos, et al. Mol Psychiatry. ;26(6):2440-2456. PMC9129103, F6

Caption: Model of action of Li and VPA on LEF1 expression and hyperexcitability in NR neurons. NR neurons show downregulation of LEF1, decreased activity of Wnt/β-catenin signaling pathway and hyperexcitability. Li acts by inhibiting GSK-3β and releasing β-catenin and does not change LEF1 expression, Wnt/β-catenin signaling or excitability. VPA upregulates LEF1 and increases transcription activity of complex β-catenin/TCF/LEF1 and reduces excitability in NR neurons.
